Transport systems of one family in the Transporter Classification Database (α-Type Channels).

Substrates: potassium(1+)
Protein: YP_010840386.1

The entry described above is Family 1.A.162 (TC 1.A.162).